Organism: Homo sapiens

Regulation collected from pathway and interaction resources:
- ATM (Serine-protein kinase ATM) acts on [this gene product] [SPIKE; PMID 17525332]
- CCNB1+CDK1 complex inhibits [this gene product] [SIGNOR; PMID 27991932]
- CDK1 (Cyclin-dependent kinase 1) inhibits [this gene product] [PhosphoSite, SIGNOR; PMID 27991932]
- FOXP3 (Forkhead box protein P3) regulates transcription of [this gene product] [HTRIdb; PMID 20554955]
- Phosphorylation at Ser1616 by CDK1 [PhosphoSite, SIGNOR; PMID 27991932]; CCNB1 [PhosphoSite, SIGNOR; PMID 27991932]
- Phosphorylation at Ser2047 by CDK1 [PhosphoSite, SIGNOR; PMID 27991932]; CCNB1 [PhosphoSite, SIGNOR; PMID 27991932]
- Phosphorylation at Ser2604 by CDK1 [PhosphoSite, SIGNOR; PMID 27991932]; CCNB1 [PhosphoSite, SIGNOR; PMID 27991932]

Intercellular roles and location: intracellular

Target: USP24
Identifier: Q9UPU5
Protein name: Ubiquitin carboxyl-terminal hydrolase 24